One carbon pool by folate in Staphylococcus aureus
Subsystem of Staphylococcus aureus N315 (BioModels MODEL2007150001), a genome-scale metabolic model of Staphylococcus aureus. It holds 21 reactions and 10 genes.
The model assigns no subsystems; reactions are grouped by the KEGG pathway of their KEGG reaction, so a group may be only a fragment of its pathway.

reaction | equation | compartment | EC | gene rule | PMID
R01224: 5-methyltetrahydrofolate:NADP+ oxidoreductase | 5-Methyltetrahydrofolate + NADP+ <=> 5,10-Methylenetetrahydrofolate + NADPH + H+ | cytosol | 1.5.1.20 | SA0345 | -
R07168: 5-methyltetrahydrofolate:NAD+ oxidoreductase | 5-Methyltetrahydrofolate + NAD+ <=> 5,10-Methylenetetrahydrofolate + NADH + H+ | cytosol | 1.5.1.20 | SA0345 | -
R01220: 5,10-methylenetetrahydrofolate:NADP+ oxidoreductase | 5,10-Methylenetetrahydrofolate + NADP+ <=> 5,10-Methenyltetrahydrofolate + NADPH + H+ | cytosol | 1.5.1.5 | SA0915 | -
R02300: S-Aminomethyldihydrolipoylprotein:(6S)-tetrahydrofolate | Folinic acid <=> 5,10-Methenyltetrahydrofolate + H2O | cytosol | 2.1.2.10 | SA1367 | -
R04326: rxn03005 | 5'-Phosphoribosylglycinamide + 5,10-Methenyltetrahydrofolate + H2O <=> 5'-Phosphoribosyl-N-formylglycinamide + Tetrahydrofolate | cytosol | 2.1.2.2 | SA0924 | -
R00936: 5,6,7,8-Tetrahydrofolate:NAD+ oxidoreductase | Tetrahydrofolate + NAD+ <=> Dihydrofolate + NADH + H+ | cytosol | 1.5.1.3 | SA1259 | -
R00939: 5,6,7,8-Tetrahydrofolate:NADP+ oxidoreductase | Tetrahydrofolate + NADP+ <=> Dihydrofolate + NADPH + H+ | cytosol | 1.5.1.3 | SA1259 | -
R02235: Dihydrofolate:NAD+ oxidoreductase | Dihydrofolate + NAD+ <=> Folate + NADH + H+ | cytosol | 1.5.1.3 | SA1259 | -
R00937: 5,6,7,8-Tetrahydrofolate:NAD+ oxidoreductase | Tetrahydrofolate + NAD+ <=> Folate + NADH | cytosol | 1.5.1.3 | SA1259 | -
R00940: dihydrofolate reductase | Tetrahydrofolate + NADP+ <=> Folate + NADPH | cytosol | 1.5.1.3 | SA1259 | -
R02236: Dihydrofolate:NADP+ oxidoreductase | Dihydrofolate + NADP+ <=> Folate + NADPH + H+ | cytosol | 1.5.1.3 | SA1259 | -
R02101: 5,10-Methylenetetrahydrofolate:dUMP C-methyltransferase | dUMP + 5,10-Methylenetetrahydrofolate <=> Dihydrofolate + dTMP | cytosol | 2.1.1.45 | SA1260 | -
R00946: 5-Methyltetrahydrofolate:L-homocysteine S-methyltransferase | 5-Methyltetrahydrofolate + L-Homocysteine <=> Tetrahydrofolate + L-Methionine | cytosol | 2.1.1.13 | - | -
R04125: S-aminomethyldihydrolipoylprotein:(6S)-tetrahydrofolate | Tetrahydrofolate + [Protein]-S8-aminomethyldihydrolipoyllysine <=> 5,10-Methylenetetrahydrofolate + Ammonia + Dihydrolipoylprotein | cytosol | 2.1.2.10 | SA1367 | -
R00945: 5,10-Methylenetetrahydrofolate:glycine hydroxymethyltransferase | 5,10-Methylenetetrahydrofolate + Glycine + H2O <=> Tetrahydrofolate + L-Serine | cytosol | 2.1.2.1 | SA1915 | -
R04325: 10-Formyltetrahydrofolate:5'-phosphoribosylglycinamide | 10-Formyltetrahydrofolate + 5'-Phosphoribosylglycinamide <=> Tetrahydrofolate + 5'-Phosphoribosyl-N-formylglycinamide | cytosol | 2.1.2.2 | SA0924 | -
R04560: 10-Formyltetrahydrofolate:5'-phosphoribosyl-5-amino-4- | 10-Formyltetrahydrofolate + 1-(5'-Phosphoribosyl)-5-amino-4-imidazolecarboxamide <=> Tetrahydrofolate + 1-(5'-Phosphoribosyl)-5-formamido-4-imidazolecarboxamide | cytosol | 2.1.2.3 | SA0925 | -
R03940: 10-Formyltetrahydrofolate:L-methionyl-tRNA N-formyltransferase | L-Methionyl-tRNA + 10-Formyltetrahydrofolate <=> Tetrahydrofolate + N-Formylmethionyl-tRNA | cytosol | 2.1.2.9 | SA1059 | -
R00943: Formate:tetrahydrofolate ligase (ADP-forming) | Tetrahydrofolate + Formate + ATP <=> ADP + Orthophosphate + 10-Formyltetrahydrofolate | cytosol | 6.3.4.3 | SA1553 | -
R01655: 5,10-Methenyltetrahydrofolate 5-hydrolase(decyclizing) | 5,10-Methenyltetrahydrofolate + H2O <=> 10-Formyltetrahydrofolate + H+ | cytosol | 3.5.4.9 | SA0915 | -
R02301: 5-Formyltetrahydrofolate cyclo-ligase (ADP-forming) | ATP + Folinic acid <=> ADP + Orthophosphate + 5,10-Methenyltetrahydrofolate | cytosol | 6.3.3.2 | - | -

Genes: SA0345, SA1259, SA0915, SA1260, SA1367, SA1915, SA0924, SA0925, SA1059, SA1553